A KEGG ortholog group

Diseases:
- Aniridia (H00635)

Functional classification:
- KEGG Orthology (KO) > Brite Hierarchies > Protein families: genetic information processing > Transfer RNA biogenesis
- Transfer RNA biogenesis > Eukaryotic type > tRNA modification factors > Elongator complex

Name of this ortholog: elongator complex protein 4
KEGG ortholog K11375
Symbol: ELP4

Genes in model organisms:
- Homo sapiens (human): ELP4
- Mus musculus (house mouse): Elp4
- Drosophila melanogaster (fruit fly): Elp4
- Caenorhabditis elegans (nematode): elpc-4
- Saccharomyces cerevisiae (budding yeast): ELP4
- Arabidopsis thaliana (thale cress): ELO1
- Rattus norvegicus (rat): Elp4
- Danio rerio (zebrafish): elp4
- Schizosaccharomyces pombe (fission yeast): elp4
- Oryza sativa japonica (Japanese rice): 4341622

References:
- Huang B et al. An early step in wobble uridine tRNA modification requires the Elongator complex. RNA 11:424-36 (2005) doi:10.1261/rna.7247705
